Curated chemical-gene interactions, Comparative Toxicogenomics Database
Organism: Mus musculus

Effects on cell and tissue processes:
- [Diquat affects carbohydrate metabolic process] which results in increased abundance of the compound, in Kidney (PMID 36851058)
- [2-chloroethyl ethyl sulfide affects metabolic process] which results in increased abundance of the compound, in Plasma (PMID 34534560)
- [furan affects xenobiotic metabolic process] which results in decreased abundance of the compound, in Liver (PMID 32251705)
- rhodioloside inhibits the reaction [[furan affects xenobiotic metabolic process] which results in decreased abundance of the compound], in Liver (PMID 32251705)

Compound: stachyose (MeSH C005695)
